Organism: Homo sapiens
Source: HGNC, mainclass

Members (40):
AATK, ALK, AXL, CSF1R, DDR1, DDR2, FGFR1, FGFR2, FGFR3, FGFR4, FLT1, FLT3, FLT4, IGF1R, INSR, INSRR, KDR, KIT, LMTK2, LMTK3, LTK, MERTK, MET, MST1R, MUSK, NTRK1, NTRK2, NTRK3, PDGFRA, PDGFRB, PTK7, RET, ROR1, ROR2, ROS1, RYK, STYK1, TEK, TIE1, TYRO3

Category: Receptor tyrosine kinases